Rho GTPase signaling pathway
Signaling Through Rho GTPase Pathway as Viable Drug Target. Qun Lu, et al. Curr Med Chem. ;16(11):1355-1365. PMC3829470, F1

Schematic illustration of Rho GTPase signaling pathway. A. Receptor dependent and independent signaling through Rho GTPase pathway leading to actin reorganization. Numbered arrows indicate where the inhibitor targets are in the Rho GTPase signaling cascade: 1, Y27632, fasudil, and H-1152; 2, LM11A31; 3, statins; 4, NSC23766; 5, CCG-1423. B. Regulation of Rho GTPase activation and inactivation through Rho-GEFs, Rho-GAPs, and RhoGDIs.
